# Probable palmitoyltransferase ZDHHC8 (gene ZDHHC8, UniProt Q9ULC8, HMDBP12032, locus 22q11.21); also called Zinc finger DHHC domain-containing protein 8, Zinc finger protein 378, DHHC-8

Organism: Homo sapiens
EC: 2.3.1.225
Specific function: Palmitoyltransferase involved in glutamatergic transmission. Mediates palmitoylation of ABCA1.

## Reactions
Palmityl-CoA+protein-cysteine = S-palmitoyl protein + Coenzyme A (experimental data)

## Associated metabolites
Palmityl-CoA; Coenzyme A

## Gene Ontology
Biological process: behavior
Cellular component: integral to membrane; mitochondrion; cytoplasmic vesicle membrane
Molecular function: metal ion binding; zinc ion binding; transferase activity, transferring acyl groups